Regulator: OPTN (optineurin)
Species: Homo sapiens
Database: CollecTRI2
Regulator class: candidate transcription cofactor
Content: signed links from curated resources and from text mining of abstracts (ExTRI2); counts in brackets are statements of an increase or a decrease

Activated targets (5):
- NTF3 (neurotrophin 3): SIGNOR (2 up, 0 down); PMID 22194658
- PSMB5 (proteasome 20S subunit beta 5): ExTRI2; PMID 25943884
- NEFL (neurofilament light chain): ExTRI2, SIGNOR (3 up, 0 down); PMID 22194658
- SNAP25 (synaptosome associated protein 25): ExTRI2, SIGNOR (3 up, 0 down); PMID 22194658
- BDNF (brain derived neurotrophic factor): ExTRI2, SIGNOR (3 up, 0 down); PMID 22194658

Repressed targets (1):
- GRIA1 (glutamate ionotropic receptor AMPA type subunit 1): ExTRI2; PMID 31757887
